iPC815: Glycine and Serine Metabolism
Organism: Yersinia pestis CO92
10 reactions and 9 genes.

- ATP + (R)-Glycerate → D-Glycerate 2-phosphate + ADP + H+ in the cytosol. Glycerate kinase (EC 2.7.1.31, 2.7.1.165), encoded by YPO_RS21015 [YPO3980].
- N-Methyltryptophan + H2O + O2 → Formaldehyde + Hydrogen peroxide + L-Tryptophan in the cytosol. N-methyltryptophan oxidase (EC 1.5.3.2), encoded by solA [YPO2448].
- 3-Phospho-D-glycerate + NAD+ → 3-Phosphohydroxypyruvate + H+ + NADH in the cytosol. Phosphoglycerate dehydrogenase (EC 1.1.1.95), encoded by serA [YPO0914].
- 3-Phosphohydroxypyruvate + L-Glutamate → 2-Oxoglutarate + O-Phospho-L-serine in the cytosol. Phosphoserine transaminase (EC 2.6.1.52), encoded by serC [YPO1389].
- H2O + O-Phospho-L-serine → Phosphate + L-Serine in the cytosol. Phosphoserine phosphatase (L-serine) (EC 3.1.3.3), encoded by serB [YPO0442].
- L-Serine + 5,6,7,8-Tetrahydrofolate ⇌ Glycine + H2O + 5,10-Methylenetetrahydrofolate in the cytosol. Glycine hydroxymethyltransferase, reversible (EC 2.1.2.1), encoded by glyA [YPO2907].
- Acetyl-CoA + Glycine ⇌ L-2-Amino-3-oxobutanoate + CoA in the cytosol. Glycine C-acetyltransferase (EC 2.3.1.29, 2.3.1.37), encoded by YPO_RS01335 [YPO0059].
- L-Serine → Ammonium + Pyruvate in the cytosol. L-serine deaminase (EC 4.3.1.15, 4.3.1.19, 4.3.1.17), encoded by YPO_RS09840 [YPO1771].
- H2O + O2 + Sarcosine → Formaldehyde + Glycine + Hydrogen peroxide in the cytosol. Sarcosine oxidase (EC 1.5.3.1), encoded by solA [YPO2448].
- NAD+ + L-Threonine → L-2-Amino-3-oxobutanoate + H+ + NADH in the cytosol. L-threonine dehydrogenase (EC 1.1.1.103), encoded by tdh [YPO0060].